Pathway figure: Concise review on the current understanding of pancreatic cancer stem cells
Paper: A concise review on the current understanding of pancreatic cancer stem cells. Arokia Priyanka Vaz, et al. J Cancer Stem Cell Res. 2014;2:e1004. PMC4594952, F3
Possible Homo sapiens genes, matched automatically to the figure's text: SHH, DKK1, APC, GSK3B, CTNNB1, CD44, EPCAM, HES1, NANOG, FOXM1, SOX2, GLI3, GLI2

Caption: A. Wnt signaling pathway: Wnt proteins are secreted glycoproteins or ligands that transduces extracellular message to intracellular signaling cascade by binding through frizzled receptors. In the absence of this ligand (off state), β-catenin is sequestered by a complex of molecules such as Axin1, 2/APC/CK1α and GSK-3β, which is commonly known as destruction complex. Phosphorylation of β-catenin within this complex leads to ubiquitin and proteosomal mediated degradation process. In the presence of WNT ligand (on state), WNT protein binds to frizzled receptors along with its LRP5/6 co-receptor complex leading to activation of cytosolic phosphoprotein disheveled (DSH) resulting in interruption of the destruction complex. The activated DSH will inhibit GSK-3β activity which in turn leads to cytosolic accumulation of β-catenin, subsequently leading to nuclear translocation resulting in target genes activation. In normal stem cells, the Wnt pathway signaling causes activation of its target genes such as OCT4, Nanog and Sox-2 leading to maintenance of self-renewal property []. In addition, Wnt pathway is inhibited by Dickkopf 1 ((DKK1), a soluble Wnt inhibitor) resulting in reduction of stem cell population []. B. Shh signaling pathway: Sonic hedgehog (Shh) is a secreted and lipid modified ligand that binds to a transmembrane spanning receptor known as patched (Patch) leading to subsequent signal transduction events. In the absence of Shh ligand, Patch will constitutively repress smoothened (smo), another transmembrane spanning protein, having homology similar to G-protein coupled receptor (GPCR). Upon Shh ligand binding to Patch, smo inhibition by patch will be released, which subsequently leads to activation of downstream GLI (GLI1, 2, 3) family of transcription factors. In pancreatic cancer cells, GLI transcription factor activation leads to subsequent upregulation of Shh target genes such as FoxM1, Nanog, OCT4 and Sox2 [–]. These markers play a major role in the self-renewal nature of pancreatic cancer stem cells. C. Notch signaling pathway: Inpancreatic cancer stem cells, notch signaling cascade plays a vital role in stem cell maintenance and differentiation process. Notch receptor is composed of an extracellular ligand binding domain, a single transmembrane spanning region and intracellular domain. Activation of notch signaling takes place through binding of delta ligand with notch receptor between neighboring cells. Upon ligand binding to notch receptor, it will undergo a conformational change that allows cleavage at extracellular portion of notch by a metalloprotease TNFα converting enzyme (TACE). Subsequently, the intracellular portion of notch will also be cleaved by γ-secretase, an intramembrane protease thereby releasing notch intracellular domain containing portion (NICD). In pancreatic cancer cells, NICD will translocate into the nucleus and interacts with its transcription factor RBP and co activator p300 leading to activation of Epcam, CD44 and Hes1 genes [, ].
